YDL124W, aldo-keto reductase superfamily protein (Saccharomyces cerevisiae S288c)
============================================================

Lipid-related gene in the LIPID MAPS Proteome Database (LMP006844). Gene ID 851433. UniProt Q07551.

Synonyms: -
Alternate names: aldo-keto reductase superfamily protein
EC Number: 1.2.1.-
Biophysicochemical Properties: Kinetic parameters: KM=146 uM for o-chlorobenzoylformamide {ECO:0000269 PubMed:15564669}; KM=156 uM for m-chlorobenzoylformamide {ECO:0000269 PubMed:15564669}; KM=231 uM for p-chlorobenzoylformamide {ECO:0000269 PubMed:15564669}; KM=103 uM for benzoylformamide {ECO:0000269 PubMed:15564669}; KM=254 uM for 3-methyl-2-oxobutanoate {ECO:0000269 PubMed:15564669}; pH dependence: Stable from pH 6 to 9.5. {ECO:0000269 PubMed:15564669}; Temperature dependence: Thermostable up to 40 degrees Celsius. {ECO:0000269 PubMed:15564669};
Function: Reduces aromatic alpha-keto amides, aliphatic and aromatic alpha-keto esters, but not beta-keto esters. {ECO:0000269 PubMed:11306085}.
Induction: Transiently induced shortly after the switch from aerobic to anaerobic growth (at protein level). {ECO:0000269 PubMed:12627397}.
Ptm: The N-terminus is blocked.
Similarity: Belongs to the aldo/keto reductase family. {ECO:0000305}.
Subcellular Location: Cytoplasm {ECO:0000269 PubMed:14562095}. Nucleus {ECO:0000269 PubMed:14562095}.
Subunit: Monomer. {ECO:0000269 PubMed:15564669}.
GO function: alditol:NADP+ 1-oxidoreductase activity (IDA); aldo-keto reductase (NADP) activity (IDA); alpha-keto amide reductase activity (IDA); alpha-keto ester reductase activity (IDA)
GO process: cellular amide metabolic process (IDA); cellular aromatic compound metabolic process (IDA); cellular ketone metabolic process (IDA); cellular response to oxidative stress (IGI)
GO component: cytoplasm (IEA); nucleus (IEA)
Domains: Aldo/keto reductase; Aldo/keto reductase subgroup; Aldo/keto reductase, conserved site; NADP-dependent oxidoreductase domain